Proposed Mtdh-modulated apoptosis induction network in MPC5 cells miR-30s target Mtdh in HG-induced MPC5 cells
Metadherin facilitates podocyte apoptosis in diabetic nephropathy. Wen-Ting Liu, et al. Cell Death Dis. 2016 Nov;7(11):e2477. PMC5260885, F8

The proposed Mtdh-modulated apoptosis induction network in MPC5 cells miR-30s target Mtdh in HG-induced MPC5 cells. HG downregulates miR-30 family member expression and further increases Mtdh levels, which induces MPC5 apoptosis through the activation of p38 MAPK signaling pathway

Possible Homo sapiens genes, matched automatically to the figure's text: MAPK11, CASP10, BAX, CASP6, MAPK9, MAPK8, CASP8, CASP9, MAPK13, MAPK3, MAPK14, CASP5, MAPK12, MAPK1, CASP14, CASP12, CASP7, MAPK10, CASP2, MTDH, CASP4, CASP1, CASP3
